AMP biosynthesis via de novo pathway in Methanothrix thermoacetophila (strain DSM 6194 / JCM 14653 / NBRC 101360 / PT) (Methanosaeta thermophila)

Class: Purine metabolism

Sub-pathway: AMP from IMP
Step 1 of 2: Adenylosuccinate synthetase, gene purA (Mthe_1304), UniProt A0B8Q8, EC 6.3.4.4
  IMP + L-aspartate + GTP = N(6)-(1,2-dicarboxyethyl)-AMP + GDP + phosphate + 2 H(+) [RHEA:15753]
  Cofactors: Mg(2+)
  Location: Cytoplasm
  Evidence for the pathway: by sequence model
